Pathway figure: DMix regulates hepatic gluconeogenesis in diabetic rats via the PI3K/Akt signaling pathway
Paper: Dendrobium mixture regulates hepatic gluconeogenesis in diabetic rats via the phosphoinositide-3-kinase/protein kinase B signaling pathway. Xinjun Lin, et al. Exp Ther Med. 2018 Jul;16(1):204-212. PMC5995077, Figure 7
Automatic matches of the figure's words to Homo sapiens gene names (unchecked): INS, INSR, FOXO1

Caption: DMix regulates hepatic gluconeogenesis in diabetic rats via the PI3K/Akt signaling pathway. Ins, insulin; InsR, insulin receptor β; PI3K, phosphoinositide-3-kinase; Akt, protein kinase B; FoxO1, forkhead box protein O1; PEPCK, phosphoenolpyruvate carboxykinase; G6Pase, glucose 6-phosphatase.
